KAT2A: pathway-derived functional interactions
Reactome functional interaction network. Organism: Homo sapiens.

- KAT2A acts on [activation] SMAD3, SMAD4.
- KAT2A acts on [catalysis] H3-3A, H3C1, H3C15, H4C1.
- KAT2A acts on [expression control] FANK1, FOS, H1-2, H1-3, H1-4, H1-5, ID1, IER2, IER3, JUNB, KAT6A, NR4A1, PMF1, SGK1, ZNF595, ZNF718.
- KAT2A acts on and is inhibited (-) by [activation, inhibition] HDAC2, SNAI2.
- KAT2A is functionally linked, without direction, to [same complex, same reaction, shared input] EP300.
- KAT2A is functionally linked, without direction, to [same complex, shared input] BAZ1B, DDX21, DEK, DR1, EOMES, ERCC6, KAT14, KAT2B, MAX, MBIP, MYBBP1A, MYC, MYO1C, POLR1A, POLR1B, POLR1C, POLR1D, POLR1E, POLR1F, POLR1G, POLR1H, POLR2E, POLR2F, POLR2H, POLR2K, POLR2L, SF3B1, SGF29, SMARCA5, SUPT3H, SUPT7L, TADA2A, TADA3, TAF10, TAF12, TAF1A, TAF1B, TAF1C, TAF1D, TAF9, TBP, TBXT, WDR5, YEATS2, ZZZ3.
- KAT2A is functionally linked, without direction, to [same complex] ATXN7, ATXN7L3, E2F4, ENY2, SAP130, SUPT20H, TADA1, TADA2B, TAF5L, TAF6L, TAF9B, TFDP2, TRRAP, USP22.
- KAT2A is functionally linked, without direction, to [same reaction] CARM1, CREBBP, POU4F1, PRMT1, SMARCA4, SP1, ZNF385A.
- KAT2A is inhibited by (-) [inhibition, same reaction] TP53.